Organism: Pediococcus pentosaceus ATCC 25745
Source: RegPrecise 3
Regulator type: RNA regulatory element
Size: 1 genes in 1 operons
Method: comparative genomics reconstruction; positions are relative to the first gene's start codon

Regulated operons:
Operon queT
  Element: ACACGGTGGTTCGAA... at -54 (score 17.4)
  queT (PEPE_0901): Substrate-specific component QueT (COG4708) of predicted queuosine-regulated ECF transporter

Regulon: PreQ1 regulon
Biological process: Queuosine biosynthesis
Effector: Pre-queuosine1
Regulator family: RF00522
Regulog: PreQ1 - Lactobacillaceae
